AGN 195183
Homo sapiens, Comparative Toxicogenomics Database, MeSH C492393

AGN 195183 results in increased activity of protein:
- STS (PMID 16178010)

Interactions in context:
- AGN 195183 binds to and results in increased activity of RARA protein (PMID 16178010)
- 4-((4-(4-ethylphenyl)-2,2-dimethyl-(2H)-thiochromen-6-yl)ethynyl)benzoic acid inhibits the reaction [AGN 195183 results in increased activity of STS protein] (PMID 16178010)
- Wortmannin inhibits the reaction [AGN 195183 results in increased activity of STS protein] (PMID 16178010)

Effects on cell and tissue processes:
- AGN 195183 results in increased cell differentiation, in Breast, Cell Line, Tumor (PMID 11519864)
